Organism: Bacillus thuringiensis subsp. konkukian (strain 97-27)

Member: Anhydro-N-acetylmuramic acid kinase, gene anmK (BT9727_2256), UniProt Q6HIP4, EC 2.7.1.170
  1,6-anhydro-N-acetyl-beta-muramate + ATP + H2O = N-acetyl-D-muramate 6-phosphate + ADP + H(+) [RHEA:24952]
  Evidence for the pathway: by sequence model

Pathway: peptidoglycan recycling (cell wall biogenesis) in Bacillus thuringiensis subsp. konkukian (strain 97-27).
